Relations of Homo sapiens SACS in Comparative Toxicogenomics Database, through Pathway Commons
This database curates links between chemicals and genes. Its gene-to-gene pairs are inferred by rule, often only because both genes are linked to the same chemical, so the cited papers may not show a direct effect.

SACS has its expression controlled by INS [PMID 28628672]; TGFB1 [PMID 30165855].
SACS is affected by 1-nitropyrene [PMID 19041380]; 17beta-estradiol [PMID 20106945, 23019147, 30165855, 31614463]; 3-isobutyl-1-methyl-7H-xanthine [PMID 28628672]; Arsenic Trioxide [PMID 20458559]; CGP 52608 [PMID 28238834]; Resveratrol [PMID 19167446, 23557933]; Selenium [PMID 19244175]; Vitamin E [PMID 19244175]; acrolein [PMID 32699268]; aflatoxin B1 [PMID 19770486, 20106945, 22100608, 27153756]; all-trans-retinoic acid [PMID 15498508, 33167477]; alpha-pinene [PMID 32699268]; benzo[a]pyrene [PMID 20106945, 22228805, 22316170, 27901495, 32234424]; benzo[a]pyrene diol epoxide I [PMID 20382639]; bisphenol A [PMID 28628672]; cadmium atom [PMID 35301059]; caffeine [PMID 35688186]; cisplatin [PMID 27392435, 27594783]; cobalt dichloride [PMID 19320972]; coumarin [PMID 35688186]; coumestrol [PMID 19167446]; cyclosporin A [PMID 20106945]; dexamethasone [PMID 28628672]; hydrogen peroxide [PMID 21179406]; indometacin [PMID 28628672].
SACS is affected by lead(0) [PMID 28903495]; nickel sulfate [PMID 22714537]; ozone [PMID 32699268]; paracetamol [PMID 22230336, 29067470]; quercetin [PMID 21632981]; sodium arsenite [PMID 28589171]; tamibarotene [PMID 15498508]; valproic acid [PMID 25979313]; volatile organic compound [PMID 32699268].
SACS is in a complex with RORA.